Organism: Saccharomyces cerevisiae
Category: Metabolite Pathway / Metabolic

## Description
Inositol (also known as myo-inositol) is a carbocyclic polyol that can be found in many food such as nuts and beans. Inositol (e.g. inositol phosphates, etc.) can act as secondary messengers in eukaryotic cells. Inositol can be synthesized from three resources: inositol monophosphatase 1 can catalyze D-Myo-inositol 4-phosphate, myo-inositol 1-phosphate and 1D-myo-Inositol 3-phosphate to form inositol with water as cofactor.

## Reactions
1. Inositol 1,4,5-trisphosphate + 2 Adenosine triphosphate => 1D-Myo-inositol 1,4,5,6-tetrakisphosphate + 2 Adenosine diphosphate; EC 2.7.1.151; in Nucleus
2. 1D-Myo-inositol 1,4,5,6-tetrakisphosphate + 2 Adenosine triphosphate => Inositol 1,3,4,5,6-pentakisphosphate + 2 Adenosine diphosphate; EC 2.7.1.151; in Nucleus
3. Adenosine triphosphate + Inositol 1,3,4,5,6-pentakisphosphate => Myo-inositol hexakisphosphate + Adenosine diphosphate; EC 2.7.1.158; in Cytosol
4. Inositol 1,4,5-trisphosphate + Water => 1,2-diacylglycerol + 1-phosphatidyl-1D-myo-inositol 4,5-biphosphate; catalysed by 1-phosphatidylinositol 4,5-bisphosphate phosphodiesterase 1 (PLC1); EC 3.1.4.11; in Cytosol
5. Adenosine triphosphate + 1-phosphatidyl-1D-myo-inositol 4,5-biphosphate => Adenosine diphosphate + Phosphatidylinositol-3,4,5-trisphosphate; catalysed by Phosphatidylinositol 4-kinase PIK1 (PIK1); in Mitochondrion
6. Phosphatidylinositol-3,4,5-trisphosphate + Adenosine diphosphate => Adenosine triphosphate + 1-phosphatidyl-1D-myo-inositol 4,5-biphosphate; catalysed by Phosphatidylinositol 4-kinase PIK1 (PIK1); in Cytosol
7. Myo-inositol 1-phosphate + Water => Phosphate + myo-Inositol; catalysed by Inositol monophosphatase 1 (INM1); in Cytosol
8. 1-Phosphatidyl-D-myo-inositol + Adenosine triphosphate => 1-phosphatidyl-1D-myo-inositol 4-phosphate + Adenosine diphosphate; catalysed by Phosphatidylinositol 3-kinase VPS34 (VPS34); EC 2.7.1.67; in Cytosol
9. Adenosine triphosphate + 1-phosphatidyl-1D-myo-inositol 4-phosphate => Adenosine diphosphate + 1-phosphatidyl-1D-myo-inositol 4,5-biphosphate; catalysed by 1-phosphatidylinositol 3-phosphate 5-kinase (FAB1, VAC14, INP52); EC 2.7.1.150; in Cytosol
10. 1-Phosphatidyl-D-myo-inositol + Adenosine triphosphate => Adenosine diphosphate + 1-Phosphatidyl-1D-myo-inositol 3-phosphate; catalysed by Phosphatidylinositol 3-kinase catalytic subunit type 3 (PIK1, VPS15, VPS30); EC 2.7.1.137; in Cytosol
11. 1-Phosphatidyl-1D-myo-inositol 3-phosphate => Phosphatidylinositol-3,4,5-trisphosphate; spontaneous; in Cytosol
12. Inositol 1,3,4-trisphosphate + Adenosine triphosphate => Adenosine diphosphate + Inositol 1,3,4,5-tetraphosphate; in Cytosol
13. Inositol 1,3,4,5-tetraphosphate + Water => Phosphate + Inositol 1,3,4-trisphosphate; catalysed by Phosphatidylinositol 4,5-bisphosphate 5-phosphatase INP51 (INP51); EC 3.1.3.56; in Cytosol
14. Adenosine triphosphate + Inositol 1,3,4-trisphosphate => 1D-Myo-inositol 1,3,4,6-tetrakisphosphate + Adenosine diphosphate; in Cytosol
15. 1D-Myo-inositol 1,3,4,6-tetrakisphosphate + Water => 1D-Myo-inositol 3,4-bisphosphate + Pyrophosphate; EC 3.1.3.57; in Cytosol
16. 1D-Myo-inositol 3,4-bisphosphate + Water => Phosphate + 1D-myo-Inositol 3-phosphate; EC 3.1.3.66; in Cytosol
17. 1D-myo-Inositol 3-phosphate + Water => Phosphate + myo-Inositol; catalysed by Inositol monophosphatase 1 (INM1); in Cytosol
18. Inositol 1,3,4,5-tetraphosphate + Water => Phosphate + 1D-Myo-inositol 1,4-bisphosphate; catalysed by Phosphatidylinositol 4,5-bisphosphate 5-phosphatase INP51 (INP51); EC 3.1.3.56; in Cytosol
19. 1D-Myo-inositol 1,4-bisphosphate + Water => D-Myo-inositol 4-phosphate + Phosphoric acid; EC 3.1.3.57; in Cytosol
20. D-Myo-inositol 4-phosphate + Water => Phosphoric acid + myo-Inositol; catalysed by Inositol monophosphatase 1 (INM1); in Cytosol

## Proteins
1-phosphatidylinositol 3-phosphate 5-kinase FAB1 (FAB1, P34756); 1-phosphatidylinositol 4,5-bisphosphate phosphodiesterase 1 (PLC1, P32383); Phosphatidylinositol 4,5-bisphosphate 5-phosphatase INP51 (INP51, P40559); Inositol monophosphatase 1 (INM1, P38710); Vacuole morphology and inheritance protein 14 (VAC14, Q06708); Polyphosphatidylinositol phosphatase INP52 (INP52, P50942); Phosphatidylinositol 4-kinase PIK1 (PIK1, P39104); Phosphatidylinositol 3-kinase VPS34 (VPS34, P22543); Vacuolar protein sorting-associated protein 30 (VPS30, Q02948); Serine/threonine-protein kinase VPS15 (VPS15, P22219)

## Metabolites
1,2-diacylglycerol; 1-Phosphatidyl-1D-myo-inositol 3-phosphate; 1-Phosphatidyl-D-myo-inositol; 1-phosphatidyl-1D-myo-inositol 4,5-biphosphate; 1-phosphatidyl-1D-myo-inositol 4-phosphate; 1D-Myo-inositol 1,3,4,6-tetrakisphosphate; 1D-Myo-inositol 1,4,5,6-tetrakisphosphate; 1D-Myo-inositol 1,4-bisphosphate; 1D-Myo-inositol 3,4-bisphosphate; 1D-myo-Inositol 3-phosphate; Adenosine diphosphate; Adenosine triphosphate; D-Myo-inositol 4-phosphate; Inositol 1,3,4,5,6-pentakisphosphate; Inositol 1,3,4,5-tetraphosphate; Inositol 1,3,4-trisphosphate; Inositol 1,4,5-trisphosphate; Myo-inositol 1-phosphate; Myo-inositol hexakisphosphate; Phosphate; Phosphatidylinositol-3,4,5-trisphosphate; Phosphoric acid; Pyrophosphate; Water; myo-Inositol

## References
PMID 17382260, PMID 8194527, PMID 10224048, PMID 12361950, PMID 7989323, PMID 8288577, PMID 9560389, PMID 15265867, PMID 7762303, PMID 8091229, PMID 24374639, PMID 10096091, PMID 8383328, PMID 8391635, PMID 8395015, PMID 7663021, PMID 7670463, PMID 9169873, PMID 19037259

Pathway: Inositol Metabolism (SMP0002397, PW002498)